Possible Homo sapiens genes, matched automatically to the figure's text: TGFBR1, SMAD3, SMAD1, SMAD4, SMAD2, PAK2

Caption: Illustrated are two canonical Smad pathways originating from two representative tetrameric receptors. After TGF-β binding, the TGFβRII receptor recruits a type1 receptor (TGFβRI) and activates it by phosphorylation. Alk-5 then specifically phosphorylates receptor-regulated Smad 2 and Smad3 whereas Alk-1 phosphorylates Smad1 (Smad5 and Smad8, also activated by Alk-1, are not illustrated). The receptor Smads then complex with Co-Smad4 resulting in their transport to the nucleus where they cooperate with other factors to regulate transcription of critical genes, here represented by CTGF and α2(I) collagen. Also illustrated is a non-canonical pathway resulting in the activation of c-Abl. As pictured, imatinib blocks the activity of c-Abl, effectively inhibiting the fibrotic response although the events downstream of c-Abl are presently unknown. Imatinib also blocks the phosphorylation of Smad1, but here also the pathway is unknown.
Paper: Molecular ablation of TGF-β signaling pathways by tyrosine kinase inhibition: The coming of a promising new era in the treatment of tissue fibrosis. Joel Rosenbloom, et al. Arthritis Rheum. 2008 Aug;58(8):2219-2224. PMC2746747, Figure 1
Pathway figure: Molecular ablation of TGFB signaling pathways by tyrosine kinase inhibition: The coming of a promising new era in the treatment of tissue fibrosis
